(2,4-dihydroxy-5-isopropylphenyl)-(5-(4-methylpiperazin-1-ylmethyl)-1,3-dihydroisoindol-2-yl)methanone
Homo sapiens, Comparative Toxicogenomics Database, MeSH C552103

(2,4-dihydroxy-5-isopropylphenyl)-(5-(4-methylpiperazin-1-ylmethyl)-1,3-dihydroisoindol-2-yl)methanone results in decreased expression of protein:
- RNGTT (PMID 30166341)
